Enzyme: PHLPP2
Organism: Homo sapiens
Modification: phosphorylation
Protein name: PH domain leucine-rich repeat-containing protein phosphatase 2

Substrates and sites (the sources may list a subunit or partner of the modifying enzyme):
1. AKT1: Ser473 [KEA, Reactome, SIGNOR; PMID 15899889, 15808505, 19261608]
2. AKT2: Ser474 [Reactome, SIGNOR; PMID 19261608]
3. AKT3: Ser472 [KEA, Reactome, SIGNOR; PMID 9512493, 17386267, 19261608]
4. PRKCA: Ser657 [SIGNOR; PMID 18162466]
5. PRKCB: Ser661 [SIGNOR; PMID 18162466]
6. RPS6KB1: Thr390 [SIGNOR; PMID 21986499]
7. STK4: Thr387 [SIGNOR; PMID 20513427]